# small nuclear ribonucleoprotein D1
KEGG ortholog K11087
Symbol: SNRPD1, SMD1

Pathways
  Spliceosome (map03040)
  Systemic lupus erythematosus (map05322)

Functional classification
  KEGG Orthology (KO) > Brite Hierarchies > Protein families: genetic information processing > Spliceosome
  KEGG Orthology (KO) > Brite Hierarchies > Protein families: genetic information processing > DNA replication proteins
  Spliceosome > Complex A > U1 snRNP components > Sm proteins
  Spliceosome > Complex A > U2 snRNP components > Sm proteins
  Spliceosome > Complex B > U1 snRNP components > Sm proteins
  Spliceosome > Complex B > U2 snRNP components > Sm proteins
  Spliceosome > Complex B > U4/U6.U5 tri-snRNP components > Sm proteins
  Spliceosome > Complex C > U2 snRNP components > Sm proteins
  Spliceosome > Complex C > U4/U6.U5 tri-snRNP components > Sm proteins
  DNA replication proteins > Eukaryotic type > DNA Replication Termination Factors > Telomerase complex (fungi) > Sm core complex

Genes in model organisms
  Homo sapiens (human): SNRPD1
  Mus musculus (house mouse): Snrpd1
  Drosophila melanogaster (fruit fly): SmD1
  Caenorhabditis elegans (nematode): snr-3
  Saccharomyces cerevisiae (budding yeast): SMD1
  Arabidopsis thaliana (thale cress): AT3G07590, AT4G02840
  Rattus norvegicus (rat): Snrpd1
  Danio rerio (zebrafish): snrpd1
  Schizosaccharomyces pombe (fission yeast): smd1
  Oryza sativa japonica (Japanese rice): 4329810, 4336118

Cross-references
  GO: 0030532

References
  Seto AG et al. Saccharomyces cerevisiae telomerase is an Sm small nuclear ribonucleoprotein particle. Nature 401:177-80 (1999) doi:10.1038/43694
